ryr1b (ZFIN:ZDB-GENE-070705-417)
Organism: Danio rerio
Type: Gene Ontology causal activity model

Annotated activities:
- ryr1b acts causally upstream of or within slow-twitch skeletal muscle fiber contraction [mutant phenotype: PMID 31383689]
- ryr1b acts causally upstream of or within larval locomotory behavior [mutant phenotype: PMID 22418739]
- ryr1b acts causally upstream of or within skeletal muscle contraction [mutant phenotype: PMID 31383689]
- ryr1b acts causally upstream of or within fast-twitch skeletal muscle fiber contraction [mutant phenotype: PMID 22075003]
- ryr1b acts causally upstream of or within cellular response to oxidative stress [mutant phenotype: PMID 22418739]
- ryr1b has protein binding; input stac3 [physical interaction: PMID 23736855]
- ryr1b has ryanodine-sensitive calcium-release channel activity [mutant phenotype: PMID 17596281]